Reaction: 2-heptyl-4(1H)-quinolone + H2O = 1-(2-aminophenyl)decane-1,3-dione
Mass and charge balanced.

The same reaction in each source database:
- KEGG: 1-(2-Aminophenyl)decane-1,3-dione <=> 2-Heptyl-4(1H)-quinolone + H2O
- Rhea: 1-(2-aminophenyl)decane-1,3-dione = 2-heptyl-4(1H)-quinolone + H2O

Names: octanoyl-CoA:2-aminobenzoylacetate octanoyltransferase; 2-heptyl-4(1H)-quinolone synthase
EC numbers: 2.3.1.230 (2-heptyl-4(1H)-quinolone synthase)
Source identifiers: KEGG R11590, Rhea 50408
MetaNetX MNXR198668
